Pathway: L-valine biosynthesis
Organism: Escherichia coli O157:H7 (strain EC4115 / EHEC)

Class: Amino-acid biosynthesis

Sub-pathway: L-valine from pyruvate
Step 2 of 4: Ketol-acid reductoisomerase (NADP(+)), gene ilvC (ECH74115_5208), UniProt B5YY23, EC 1.1.1.86
  (2R)-2,3-dihydroxy-3-methylbutanoate + NADP(+) = (2S)-2-acetolactate + NADPH + H(+) [RHEA:22068]
  (2R,3R)-2,3-dihydroxy-3-methylpentanoate + NADP(+) = (S)-2-ethyl-2-hydroxy-3-oxobutanoate + NADPH + H(+) [RHEA:13493]
  Cofactors: Mg(2+)
  Evidence for the pathway: by sequence model
Step 3 of 4: Dihydroxy-acid dehydratase, gene ilvD (ECH74115_5205), UniProt B5YY20, EC 4.2.1.9
  (2R)-2,3-dihydroxy-3-methylbutanoate => 3-methyl-2-oxobutanoate + H2O [RHEA:24809]
  (2R,3R)-2,3-dihydroxy-3-methylpentanoate => (S)-3-methyl-2-oxopentanoate + H2O [RHEA:27694]
  Cofactors: [2Fe-2S] cluster, Mg(2+)
  Evidence for the pathway: by sequence model
